Data on one enzyme class from the literature (BRENDA)
Reaction: methylglyoxal + D-fructose 1,6-bisphosphate = D-glyceraldehyde 3-phosphate + 1-deoxy-D-threo-hexo-2,5-diulose 6-phosphate

Natural substrates and products:
- the enzyme catalyzes the condensation of methylglyoxal with a dihydroxyacetone-phosphate fragment, which is derived from fructose 1-phosphate and/or fructose 1,6-bisphosphate, generating 6-deoxy-5-ketofructose 1-phosphate; Methanocaldococcus jannaschii [White 2006]
- 2-oxopropanal + D-fructose 1,6-bisphosphate -> D-glyceraldehyde 3-phosphate + 1-deoxy-D-threo-hexo-2,5-diulose 6-phosphate; Methanococcus maripaludis, Methanosarcina mazei [Zhang 2015]
- methylglyoxal + D-fructose 1,6-bisphosphate -> D-glyceraldehyde 3-phosphate + 1-deoxy-D-threo-hexo-2,5-diulose 6-phosphate; Methanocaldococcus jannaschii [White 2006]
- methylglyoxal + D-fructose 1-phosphate -> D-glyceraldehyde + 1-deoxy-D-threo-hexo-2,5-diulose 6-phosphate; Methanocaldococcus jannaschii [White 2006]

Function:
- metabolism (the enzyme is required in the biosynthetic pathway for creating 6-deoxy-5-ketofructose 1-phosphate, DKFP, a precursor sugar for aromatic amino acid biosynthesis in Methanocaldococcus jannaschii. This pathway is not leading via the nucleoside diphosphate mannose pathway nor a pathway involving nucleoside diphosphate derivatives of fructose 1-phosphate, fructose 2-phosphate, or fructose 1,6-bisphosphate, but methylglyoxal and a fructose 1-phosphate- or fructose 1,6-bisphosphate-derived dihydroxyacetone phosphate fragment are key intermediates in DKFP production, detailed overview. The stereochemistry of the aldolase reaction is consistent with MJ1585 also functioning as the fructose 1,6-bisphosphate aldolase, EC 4.1.2.13, used in glycolysis. The MJ1585 aldolase does not catalyze the reaction of DL-lactaldehyde with fructose 1-phosphate, fructose 1,6-phosphate, or DHAP to form 6-deoxyallulose 1-phosphate or fuculose 1-phosphate); Methanocaldococcus jannaschii [White 2006]

pH optimum:
- 7.5 (assay at); Methanocaldococcus jannaschii [White 2006]

Temperature optimum:
- 70 °C (assay at); Methanocaldococcus jannaschii [White 2006]

Cloning:
- expressed in Corynebacterium glutamicum RES167 cells; Methanococcus maripaludis, Methanosarcina mazei [Zhang 2015]
- gene MJ1585, expression in Escherichia coli using primersforward 5'-GGTCATATGGGGATTTTTATG-3' and reverse 5'-GCTGGATCCTTATTTCCTATCTC-3'; Methanocaldococcus jannaschii [White 2006]

Enzyme: EC 2.2.1.11: 6-deoxy-5-ketofructose 1-phosphate synthase.
Class: Transferases > Transferring aldehyde or ketonic groups > Transketolases and transaldolases
Synonyms: DKFP synthase, MJ1585
BRENDA pathways: chorismate metabolism
MetaCyc pathways: 3-dehydroquinate biosynthesis II (archaea)
Protein:
- Methanococcus maripaludis, Methanosarcina mazei [Zhang 2015]
- MJ1585 (Q58980) (gene MJ1585); Methanocaldococcus jannaschii [White 2006]
Names used:
- DKFP synthase; Methanococcus maripaludis, Methanosarcina mazei [Zhang 2015]
- MJ1585; Methanocaldococcus jannaschii [White 2006]
- MM0714; Methanosarcina mazei [Zhang 2015]
- MMP0293; Methanococcus maripaludis [Zhang 2015]

References:
[White 2006] White, R.H.; Xu, H. Methylglyoxal is an intermediate in the biosynthesis of 6-deoxy-5-ketofructose-1-phosphate: a precursor for aromatic amino acid biosynthesis in Methanocaldococcus jannaschii (2006), Biochemistry, 45, 12366-12379.
[Zhang 2015] Zhang, B.; Jiang, C.; Liu, Y.; Liu, C.; Liu, S. Engineering of a hybrid route to enhance shikimic acid production in Corynebacterium glutamicum (2015), Biotechnol. Lett., 37, 1861-1868 .